MNXR184963: reaction in the MetaNetX namespace

Reaction: isopimaradiene-diol + Flavin + H2O = Reduced flavin + O2 + isopimara-7,15-dienol
Not balanced or not checked.

The same reaction in each source database:
- ModelSEED rxn43100: O2 + Isopimaradienol + Reduced flavin = H2O + H+ + Flavin + isopimara-7,15-diene-diol
